Candidate Homo sapiens genes, from OCR of the figure and alias matching: APC, CTNNB1, FOXM1, TLE1

Caption: A. In the absence of stimuli (off-state), β-catenin undergoes phosphorylation at specific residues by the GSK3β and CK1 kinases. Phosphorylated β-catenin undergoes proteosomal degradation, therefore does not translocate to the nucleus. B. In the presence of Wnt ligands (on-state), LRP5/6 and Fz, allowing Axin-Dv1 binding and the disassembly of the β-catenin degradation complex. β-catenin is released in the cytoplasm and translocated to the nucleus. In the nucleus β-catenin binds to TCF/LEF and activates several downstream genes. The figure is reproduced from Bello et al []. Appropriate credit is provided by provided the reference as per Creative Commons Attribution license (http://creativecommons.org/licenses/by/4.0/).
Paper: Targeting of lung cancer stem cell self-renewal pathway by a small molecule Verrucarin J. Karen Udoh, et al. Stem Cell Rev. ;15(4):601-611. PMC6626573, F6
Pathway figure: Targeting of lung cancer stem cell self-renewal pathway by a small molecule Verrucarin J
